Regulon: Jk1423 regulon
Species: Corynebacterium jeikeium K411
Database: RegPrecise 3
Regulator family: TetR
Regulator locus tag: jk1423
Regulog: Jk1423 - Corynebacteriaceae
Regulator type: Transcription factor
Regulation mode: repressor (activator)
Size: 3 genes in 1 operons
Method: comparative genomics reconstruction; positions are relative to the first gene's start codon

Regulated operons:
Operon jk1421-jk1422-jk1423
  Sites: TTAGAAACACCCTGTTTTTAT at -104 (score 6); TTGGCAACACATCGTTGCTAA at -82 (score 6)
  jk1421: Predicted ABC transporter, permease protein
  jk1422: Predicted ABC transporter, ATP-binding protein
  jk1423: Predicted transcriptional regulator, TetR family
